Pentose phosphate pathway in Dictyoglomus turgidum (strain DSM 6724 / Z-1310)

Class: Carbohydrate degradation

Sub-pathway: D-glyceraldehyde 3-phosphate and beta-D-fructose 6-phosphate from D-ribose 5-phosphate and D-xylulose 5-phosphate (non-oxidative stage)
Step 2 of 3: Transaldolase, gene tal (Dtur_0485), UniProt B8E200, EC 2.2.1.2
  D-sedoheptulose 7-phosphate + D-glyceraldehyde 3-phosphate = D-erythrose 4-phosphate + beta-D-fructose 6-phosphate [RHEA:17053]
  Location: Cytoplasm
  Evidence for the pathway: by sequence model
